Organism: Homo sapiens
Type: enzyme
EC: 2.7.11.22
Location: Cytoplasm
General function: Involved in protein kinase activity
Specific function: Able to phosphorylate several exogenous substrates and to undergo autophosphorylation
Domains: Pkinase (PF00069)

## Associated metabolites
Adenosine triphosphate; ADP

## Gene Ontology
Function: protein serine/threonine kinase activity; protein kinase activity; atp binding; adenyl ribonucleotide binding; adenyl nucleotide binding; purine nucleoside binding; kinase activity; binding; catalytic activity; transferase activity; transferase activity, transferring phosphorus-containing groups; nucleoside binding
Process: cellular metabolic process; phosphorus metabolic process; phosphate metabolic process; metabolic process; phosphorylation; protein amino acid phosphorylation

## References
PMID 15489334, PMID 17344846, PMID 10421840, PMID 8781117

Protein: MAPK/MAK/MRK overlapping kinase (gene RAGE, UniProt Q9UQ07, HMDBP09519, locus 14q32); also called MOK protein kinase, RAGE-1, Renal tumor antigen 1